MNXR140647: 1-acylglycerol-3-phosphate O-acyltransferase

Reaction: 1-(11Z-octadecenoyl)-sn-glycero-3-phosphate (MNXM162884) + 2 H(+) (MNXM1) + (11Z)-octadecenoyl-CoA (MNXM728520) = CoA (MNXM727276) + PA(18:1(11Z)/18:1(11Z)) (MNXM730915)
Mass and charge balanced.
EC numbers: 2.3.1.51 (1-acylglycerol-3-phosphate O-acyltransferase)

The same reaction in each source database:
- MetaCyc RXN-17011: cis-vaccenoyl-CoA + 1-cis-vaccenoyl-sn-glycerol-3-phosphate => 1,2-bis-cis-vaccenoyl-phosphatidate + coenzyme A
- ModelSEED rxn47373: (Z)-11-octadecenoic acylglycerol 3-phosphate + (Z)-11-octadecenoic acyl-CoA = CoA + 1,2-(11Z-octadecenoyl)-sn-glycerol-3-phosphate
